Organisms with evidence: Bacillus subtilis, Escherichia coli, Haloferax volcanii, Homo sapiens, Saccharomyces cerevisiae, Arabidopsis thaliana, Archaeoglobus fulgidus
Source: PlantCyc 17.0

Reaction steps:
1. D-glucopyranose 6-phosphate <=> α-D-glucopyranose 1-phosphate (EC 5.4.2.2)
   enzyme: α-phosphoglucomutase [Solanum tuberosum], gene not recorded; located in plastid; evidence: PMID 10929100. Note: Both cytosolic and plastidic isoforms of phosphoglucomutase are detected in the potato tuber. The cytosolic isoform accounts for about 55% of the total phosphoglucomutase activity, and the plastidic isoform accounts for the remaining 45%. Antisense blocking of the plastidic isoform caused significant reduction of tuber starch accumulation. It indicates that the plastidic phosphoglucomutase is important for amyloplast starch biosynthesis and that glucose-6-phosphate is its major precursor.
   enzyme: phosphoglucomutase [Arabidopsis thaliana], encoded by PGM (AT5G51820)
2. α-D-glucopyranose 1-phosphate + UTP + H+ <=> UDP-α-D-glucose + pyrophosphate (EC 2.7.7.64, 2.7.7.9)
   enzyme: UDP-glucose pyrophosphorylase [Cucumis melo], gene not recorded. Note: Rapid galactose metabolism is required in the final stages of maturation of muskmelon (Cucumis melo L.) fruits. The free galactose liberated from the degradation of raffinose family oligosaccharides is first phosphorylated to galactose-1-phosphate. This compound is then converted to UDP-galactose by UDP-galactose pyrophosphorylase in the presence of UTP. The enzyme purified from Cucumis melo (fraction III) was also shown to have UDP-glucose pyrophosphorylase activity (incidentally, another fraction (fraction I) of the same preparation was shown to have UDP-glucose pyrophosphorylase activity but not UDP-galactose pyrophosphorylase activity).
   enzyme: UDP-glucose pyrophosphorylase [Arabidopsis thaliana], encoded by AT3G03250; evidence: PMID 11525517. Note: The expression of UDP-glucose pyrophosphorylase gene in Arabidopsis is upregulated by Pi-deficiency conditions.
   enzyme: UTP:glucose-1-phosphate uridylyltransferase [Arabidopsis thaliana], encoded by AT5G52560; evidence: PMID 16757173, 19509290. Note: USP is a UDP-sugar pyrophosphorylase with a broad substrate specificity [PMID 16757173, 17341835]. Therefore it is likely to participate in several related nucleotide sugar salvage pathways. It may also contribute to the de novo biosynthesis of UDP-GlcA via the UDP-α-D-glucuronate biosynthesis (from myo-inositol) pathway. In one study, it was shown to have a preference for α-D-glucuronate 1-phosphate in the forward direction and UDP-α-D-glucuronate in the reverse direction in vitro. The enzyme also had a strict preference for UTP as a nucleotide donor and required Mn2+ or Mg2+ but did not function with Ca2+. There is some disagreement about whether the enzyme acts on β-L-arabinose 1-phosphate and α-D-xylose 1-phosphate at physiologically relevant levels [PMID 16757173, 17341835]. There was also no direct characterization of the ability of USP to act on α-D-galacturonate 1-phosphate (GalA-1-P), however, if purified recombinant USP is added to a reaction mixture containing the products of GalAK, including GalA-1-P, then UDP-α-D-galacturonate is formed. Expression analysis indicates that USP transcripts are present in Arabidopsis seedlings, rosettes, and inflorescences and UDP-glucuronate pyrophosphorylase activity can also be detected in these organs and tissues although it cannot be conclusively attributed to USP.
   enzyme: glucose-1-phosphate uridylyltransferase [Arabidopsis thaliana], encoded by AT2G35020; evidence: PMID 20557289. Note: UDP-N-acetylglucosamine (UDP-GlcNAc) is an essential precursor for glycoprotein and glycolipid biosynthesis in plants and it can also serve as a regulatory modification on signaling proteins. This enzyme, GlcNAc1pUT2, is capable of synthesizing UDP-N-acetyl-α-D-glucosamine (UDP-GlcNAc) from UTP and N-acetyl-α-D-glucosamine 1-phosphate in vitro. It can also catalyze the reverse reaction using UDP-GlcNAc and the less common 4-epimer, UDP-N-acetyl-D-galactosamine (UDP-GalNAc). In addition, unlike the related protein GlcNAc1pUT1, this enzyme can also act on α-D-glucopyranose 1-phosphate.
   enzyme: UDP-D-glucose pyrophosphorylase [Pisum sativum], encoded by USP; activated by Mn2+, Mg2+; inhibited by pyrophosphate; evidence: PMID 15326166. Note: The Pisum sativum USP gene was shown to encode a UDP-sugar pyrophosphorylase (UTP:monosaccharide 1-phosphate uridylyltransferase). The enzyme appears to have a preference for galactose 1-phosphate and glucose 1-phosphate as substrates, but is also able to utilize several monosaccharides 1-phosphate including glucuronate 1-phosphate, arabinose 1-phosphate or xylose 1-phosphate. Comparatively, N-acetylglucosamine 1-phosphate is a poor substrate while mannose 1-phosphate and L-fucose 1-phosphate do not serve as substrates. The reaction is reversible and has an absolute requirement for divalent cations such as Mg2+ and Mn2+ for activity.
   enzyme: UDP-galactose/glucose pyrophosphorylase [Cucumis melo], encoded by UGGPase. Note: A cDNA clone was isolated from fruits of melon. The cDNA was recombinantly expressed in E.coli, purified and characterized. The cDNA encodes a gene UGGPase. Gene expression studies shows the enzyme to be activie in young fruits tissues. This enzyme can utilize both Glc-1-P and Gal-1-P as substrate to synthesize the respective nucleotide sugars.

Genes (6): PGM, AT3G03250, AT5G52560, AT2G35020, USP, UGGPase

The pathway described above is: UDP-α-D-glucose biosynthesis

Identifier: PWY-7343
Pathway class: UDP-sugar Biosynthesis
Part of: sucrose biosynthesis I (from photosynthesis)
Expected taxonomic range: Eukaryota; Bacteria; Archaea
References: PMID 4284510, 12695547

Summary:
D-glucose is an extremely abundant monosaccharide that is used as an energy source in most organisms, from bacteria to humans. In humans D-glucose is the key source of energy, through aerobic respiration, but other organisms can also metabolize glucose by anaerobic respiration and fermentation. D-Glucose is also used as a precursor for the synthesis of several important substances, such as cellulose and chitin. Many organisms store glucose as an energy and carbon reserve in the form of polymers such as starch and glycogen. In addition, D-glucose is often added onto certain proteins and lipids through glycosylation, which is often critical for their functioning. The form of D-glucose used in biosynthesis is the activated sugar-nucleotide form, and usually the UDP-derived form UDP-α-D-glucose. This common activated form of glucose participates in a variety of enzymatic reactions in the cell, including the synthesis of many polysaccharaides (such as glycogen, starch, laminarin and cellulose), disaccharides (such as sucrose and α,α-trehalose) and a very large number of β-glucosides. It is also the starting molecule for the synthesis of many modified sugars that participate in the synthesis of surface polysaccharides such as the O-antigens of Gram-negative bacteria and the S-layer of Gram-positive bacteria (see superpathway of UDP-glucose-derived O-antigen building blocks biosynthesis). UDP-α-D-glucose can be converted by the enzyme EC 5.1.3.2, UDP-glucose 4-epimerase into UDP-α-D-galactose, which is a precursor for many polysaccharides on its own. It has been suggested that UDP-D-glucose can also act as an extracellular signaling molecule [PMID 12695547].
